MNXR104142: reaction in the MetaNetX namespace

Reaction: 3 CMP + S3l3fn3m2masn = 3 CMP-N-acetyl-beta-neuraminate + L3fn3m2masn
Not balanced or not checked.

The same reaction in each source database:
- BiGG S23TN5g: 3 H+ + 3 CMP C9H12N3O8P + S3l3fn3m2masn[g] = 3 CMP-N-acetylneuraminate + L3fn3m2masn[g]
